D-apionate degradation III (RLP transcarboxylase/hydrolase)

Organisms with evidence: Cupriavidus necator N-1, Pectobacterium atrosepticum SCRI1043, Rhizobium rhizogenes K84, Paraburkholderia graminis C4D1M, Xanthobacter versatilis
Source: MetaCyc
The source copy stores no step order; order and directions below are inferred from shared metabolites.

Reactions in order:
1. D-apionate + NAD+ => 3-oxo-isoapionate + NADH + H+ (EC 1.1.1.421; RXN-20933)
   enzyme: D-apionate oxidoisomerase [Cupriavidus necator N-1], encoded by apnO (CNE_BB1p11570)
   enzyme: D-apionate oxidoisomerase [Pectobacterium atrosepticum SCRI1043], encoded by apnO (ECA0869)
   enzyme: D-apionate oxidoisomerase [Agrobacterium radiobacter], encoded by apnO (Arad_9232); cofactors: Zn2+
2. 3-oxo-isoapionate + ATP => 3-oxo-isoapionate 4-phosphate + ADP + H+ (EC 2.7.1.231; RXN-20934)
   enzyme: 3-oxo-isoapionate kinase [Cupriavidus necator N-1], encoded by oiaK (F8GV08)
   enzyme: 3-oxo-isoapionate kinase [Paraburkholderia graminis C4D1M], encoded by oiaK (BgramDRAFT_5557)
3. 3-oxo-isoapionate 4-phosphate + H2O => glycolate + 3-phospho-D-glycerate + H+ (EC 3.7.1.28; RXN-20936)
   enzyme: 3-oxo-D-isoapionate-4-phosphate transcarboxylase/hydrolase [Xanthobacter autotrophicus], encoded by oiaT (Xaut_2924)

Genes (3): apnO, oiaK, oiaT

Identifier: PWY-8092
Pathway class: D-Apionate Degradation
Expected taxonomic range: Bacteria
